A biosynthetic gene cluster
Organism: Photorhabdus laumondii subsp. laumondii (NCBI taxon 141679)
Biosynthetic class: NRPS, Type I
Locus: CP024901.1, positions 1002026-1054633. Evidence linking the locus to the compound: Heterologous expression
Annotation: completeness unknown, quality questionable.

Genes, in cluster order
- PluTT01m_04500 (AXG46145.1; 316 aa, - strand): tRNA glutamyl-Q(34) synthetase GluQRS
- dksA (PluTT01m_04505, AXG46146.1; 151 aa, - strand): RNA polymerase-binding transcription factor DksA
- PluTT01m_04510 (AXG46147.1; 235 aa, - strand): DNA/RNA nuclease SfsA
- PluTT01m_04515 (AXG46148.1; 181 aa, - strand): CpmK protein
- PluTT01m_04520 (AXG46149.1; 178 aa, - strand): spore coat protein CotH
- PluTT01m_04525 (AXG46150.1; 271 aa, - strand): spore coat protein CotH. predicted role: other
- PluTT01m_04530 (AXG49759.1; 88 aa, - strand): DUF1933 domain-containing protein
- PluTT01m_04535 (AXG49760.1; 829 aa, + strand): ATP-dependent helicase HrpB. predicted role: other
- mrcB (PluTT01m_04540, AXG46151.1; 818 aa, + strand): penicillin-binding protein 1B
- PluTT01m_04545 (AXG46152.1; 557 aa, + strand): killer protein of pyocin s3
- PluTT01m_04550 (AXG46153.1; 150 aa, + strand): immunity protein
- PluTT01m_04555 (AXG46154.1; 150 aa, + strand): pyocin immunity protein
- PluTT01m_04560 (AXG49761.1; 141 aa, + strand): HNH endonuclease
- PluTT01m_04565 (AXG46155.1; 83 aa, + strand): bacteriocin immunity protein
- PluTT01m_04570 (60 aa, + strand): killer protein of pyocin s3
- PluTT01m_04575 (AXG46156.1; 155 aa, + strand): hypothetical protein
- PluTT01m_04580 (AXG46157.1; 155 aa, + strand): pyocin immunity protein
- PluTT01m_04585 (AXG46158.1; 85 aa, + strand): bacteriocin immunity protein
- PluTT01m_04590 (AXG46159.1; 153 aa, + strand): hypothetical protein
- PluTT01m_04595 (AXG46160.1; 102 aa, + strand): hypothetical protein
- PluTT01m_04600 (AXG46161.1; 109 aa, + strand): XRE family transcriptional regulator
- PluTT01m_04605 (AXG46162.1; 438 aa, + strand): type II toxin-antitoxin system HipA family toxin
- PluTT01m_04610 (AXG46163.1; 1168 aa, + strand): non-ribosomal peptide synthetase. predicted role: biosynthetic; domain order Condensation_LCL - AMP-binding - PCP
- PluTT01m_04615 (AXG46164.1; 1577 aa, + strand): non-ribosomal peptide synthetase. predicted role: biosynthetic; domain order Condensation_LCL - AMP-binding - nMT - PCP
- PluTT01m_04620 (AXG46165.1; 2009 aa, + strand): non-ribosomal peptide synthetase. predicted role: biosynthetic; domain order Condensation_LCL - AMP-binding - nMT - PCP - Condensation_LCL
- PluTT01m_04625 (AXG46166.1; 94 aa, - strand): XRE family transcriptional regulator
- PluTT01m_04630 (AXG46167.1; 73 aa, - strand): hypothetical protein
- PluTT01m_04635 (AXG46168.1; 87 aa, + strand): AbrB/MazE/SpoVT family DNA-binding domain-containing protein
- hemL (PluTT01m_04640, AXG46169.1; 427 aa, - strand): glutamate-1-semialdehyde 2,1-aminomutase. predicted role: biosynthetic, additional; domain order Aminotran_3
- PluTT01m_04645 (AXG46170.1; 261 aa, - strand): DUF1460 domain-containing protein
- PluTT01m_04650 (AXG49762.1; 114 aa, + strand): iron-sulfur cluster insertion protein ErpA
- PluTT01m_04655 (AXG46171.1; 275 aa, - strand): cobalamin-binding protein
- PluTT01m_04660 (AXG46172.1; 233 aa, - strand): 5'-methylthioadenosine/S-adenosylhomocysteine nucleosidase. EC 3.2.2.9
- PluTT01m_04665 (AXG46173.1; 508 aa, + strand): dGTPase
- PluTT01m_04670 (AXG46174.1; 775 aa, - strand): two-component sensor histidine kinase BarA. predicted role: regulatory
- PluTT01m_04675 (AXG46175.1; 438 aa, + strand): 23S rRNA (uracil(1939)-C(5))-methyltransferase RlmD. predicted role: biosynthetic, additional; domains PCMT
- PluTT01m_04680 (AXG46176.1; 743 aa, + strand): GTP diphosphokinase
- PluTT01m_04685 (AXG46177.1; 259 aa, + strand): nucleoside triphosphate pyrophosphohydrolase
- pyrG (PluTT01m_04690, AXG46178.1; 545 aa, + strand): CTP synthetase. EC 6.3.4.2
- PluTT01m_04695 (AXG46179.1; 433 aa, + strand): enolase
- PluTT01m_04700 (AXG46180.1; 64 aa, + strand): hypothetical protein
- PluTT01m_04705 (AXG49763.1; 235 aa, + strand): hypothetical protein

Assembly line
Modules named Unk have no recorded position, so they may be out of order or listed twice.
Module Unk01 on PluTT01m_04610 (NRPS type1): adenylation selecting valine [Structure-based inference [PMID 31611640]]
Module Unk02 on PluTT01m_04615 (NRPS type1): adenylation selecting valine [Structure-based inference [PMID 31611640]]
Module Unk03 on PluTT01m_04620 (NRPS type1): adenylation selecting valine [Structure-based inference [PMID 31611640]]

References: PMID 31611640

This cluster makes mevalagmapeptide A, mevalagmapeptide B, mevalagmapeptide C, mevalagmapeptide D (MIBiG BGC0002713).

Compounds
- mevalagmapeptide A
- mevalagmapeptide B
- mevalagmapeptide C
- mevalagmapeptide D